Flurbiprofen
Oryctolagus cuniculus, Comparative Toxicogenomics Database, MeSH D005480

Interactions in context:
- Flurbiprofen inhibits the reaction [ABCC1 protein results in increased export of Fluorescein] (PMID 17404811)
